SynGO synapse annotation of Cacng7
GO-CAM causal activity model. Organism: Rattus norvegicus.
Rationale: TARP γ-7 is an integral membrane protein belonging to the type II family of TARPs. Fig. 2: "AMPA receptor subunits are the major binding partners for γ-7." coIP-MS analysis identified GluA1-4 in TARP γ-7-immunoprecipitates prepared from rat cerebellar membranes (Table 1). CoIP and western blot analysis of cerebellar extracts confirmed the interaction of γ-7 with GluA1, and to a lesser extent GluA2/3 coimmunoprecipitated with γ-7 (Fig. 2C). Little interaction was detected among the TARP isoforms (Fig. 2C). [Fig. 7E: "High-power magnification shows γ-7 immunoreactivity in the somatodendritic regions of Purkinje cells and in glomeruli of the granule cell layer." Immunostaining of sagittal brain sections with antibodies to γ-7, γ-2/3/4/8, GluA1 and GluA2.] Fig. 8: "γ-7 is enriched in cerebellar postsynaptic densities and binds to PSD-95." Subcellular fractions from rat cerebellum were assayed by Western blotting. γ-7 is more insoluble than γ-5 in cerebellar membrane fractions, "supporting the differential subcellular localization of γ-7 and γ-5." γ-7 immunoprecipitates PSD-95 from cerebellar brain extracts (Fig. 8C). Fig. 1: Antibody specificity for TARP γ-7. Western blot analysis of transfected HEK cells (TARP cDNAs) and adult rat brain extracts from olfactory bulb, cerebral cortex, striatum, hippocampus, Thalamus, cerebellum, brainstem.. Experimental description: From "Materials and Methods" Immunoprecipitation. Ten rat cerebella or two rat cerebral cortices were homogenized... Primary cultures of granule neurons were prepared from postnatal day 7 stg/stg mouse cerebella and plated at a density of 2.5 × 10^5 cells/cm2 on coverslips ... Subcellular fractionation. Subcellular fractions were prepared by differential centrifugation as described previously (Jo et al., 1999). Ten rat cerebella were homogenized ... Immunohistochemistry. Fixation of rat brains were performed as described previously (Rouach et al., 2005; Fukaya et al., 2006) ...
Gene products: Cacng7

Annotated activities:
1. activity of Cacng7 [cell fractionation, cell-based assay, direct assay, immunodetection assay, over expression analysis, qualitative western immunoblotting: PMID 17475805]
   occurs in: postsynaptic density membrane (part of glutamatergic synapse (part of cerebellum)) [PMID 17475805]